MNXR180851: triacylglycerol acylhydrolase (18:1(11Z)/18:1(9Z)/18:0)

Reaction: 1,2-Diacyl-sn-glycerol (1-(11Z)-octadecenoyl,2-(9Z)-octadecenoyl, 18:1(11Z)/18:1(9Z)) (MNXM145566) + octadecanoate (MNXM236) = Triacylglycerol (18:1(11Z)/18:1(9Z)/18:0) (MNXM728764) + H2O (WATER)
Not balanced or not checked.

The same reaction in each source database:
- ModelSEED rxn35118 (triacylglycerol acylhydrolase (18:1(11Z)/18:1(9Z)/18:0); R_TAGAH18111Z1819Z180): H2O + Triacylglycerol (18:1(11Z)/18:1(9Z)/18:0) = H+ + ocdca + 1,2-Diacyl-sn-glycerol (1-(11Z)-octadecenoyl,2-(9Z)-octadecenoyl, 18:1(11Z)/18:1(9Z))
